pimelyl-[acyl-carrier protein] methyl ester esterase (Carboxylesterase BioH, bioH, UniProt P13001)

Organism: Escherichia coli K-12
EC: 3.1.1.85

Function
Involved in biotin biosynthetic process. Shows carboxylesterase activity with a preference for short chain fatty acid esters (acyl chain length of up to 6 carbons). Also displays a weak thioesterase activity. Can form a complex with CoA, and may be involved in the condensation of CoA and pimelic acid into pimeloyl-CoA, a precursor in biotin biosynthesis.

Reactions catalysed
a pimeloyl-[acp] methyl ester + Water => Methanol + a pimeloyl-[acp]